EC 2.4.1.7: sucrose phosphorylase (BRENDA) (part 1 of 4)
Reaction: Sucrose + phosphate = D-fructose + alpha-D-glucose 1-phosphate
Class: Transferases > Glycosyltransferases > Hexosyltransferases
Synonyms: 1149SPase, 1355SPase, 742SPase, BiSP, disaccharide glucosyltransferase, LmSPase, More, SPase, sucrose glucosyltransferase, sucrose: orthophosphate, alpha-D-glucosyltransferase, sucrose: phosphate alpha-D-glucosyltransferase, unspase
KEGG pathways: Glycolysis / Gluconeogenesis; Microbial metabolism in diverse environments; Starch and sucrose metabolism
MetaCyc pathways: glucose and glucose-1-phosphate degradation; sucrose degradation IV (sucrose phosphorylase)
BRENDA pathways: metabolism of disaccharids

Protein in Leuconostoc mesenteroides: studied in [Doudoroff 1961, Koga 1991, Kitao 1992a, Kitao 1993, Kitao 1994, Tonouchi 1998, Kitao 2000, Schwarz 2006, Mueller 2007a, Schwarz 2007, Lee 2008, Goedl 2008, Mueller 2007b, Sugimoto 2007, Goedl 2010, Goedl 2009, Wildberger 2012, Luley-Goedl 2010, Wildberger 2011, Wiesbauer 2010, Renirie 2010, Rocha 2014, Morimoto 2015, Bolivar 2017]; ATCC 12291 [Kitao 1992b]; AKU 1102; ATCC 12291 [Kawasaki 1996]; Q14EH6 [Lee 2006]; Q59495 [Goedl 2007]; B0F411 (gene 1355SPase) [Abada 2008]; E2IHA5 [Renesteen 2020]
Reaction and mechanism in Leuconostoc mesenteroides: sucrose + phosphate = D-fructose + alpha-D-glucose 1-phosphate (ping-pong mechanism) [Kawasaki 1996]; sucrose + phosphate = D-fructose + alpha-D-glucose 1-phosphate (reaction mechanism, the side chain of Asp295, through a strong hydrogen bond with the equatorial sugar 2-hydroxyl, stabilizes the transition states flanking the bglucosyl enzyme intermediate) [Mueller 2007a]; sucrose + phosphate = D-fructose + alpha-D-glucose 1-phosphate (reaction mechanism, acid-base catalysis in the two-step enzymatic mechanism of alpha-retaining glucosyl transfer by Leuconostoc mesenteroides sucrose phosphorylase, Glu237 is the catalytic acid-base of sucrose phosphorylase) [Schwarz 2007]; sucrose + phosphate = D-fructose + alpha-D-glucose 1-phosphate (reaction mechanism, overview, sucrose phosphorylase utilizes a glycoside hydrolase-like double displacement mechanism to convert its disaccharide substrate and phosphate into alpha-D-glucose 1-phosphate and D-fructose, roles of Asp196 and Glu237 as catalytic nucleophile and acid-base, respectively. The side chain of Asp295 facilitates the catalytic steps of glucosylation and deglucosylation of Asp196 through a strong hydrogen bond with the 2-hydroxyl of the glucosyl oxocarbenium ion-like species formed in the transition states flanking the beta-glucosyl enzyme intermediate) [Goedl 2008]; sucrose + phosphate = D-fructose + alpha-D-glucose 1-phosphate (reaction mechanism) [Mueller 2007b]; sucrose + phosphate = D-fructose + alpha-D-glucose 1-phosphate (sucrose phosphorylase catalyzes glucosyl transfer with retention of the alpha-anomeric configuration of the donor substrate in the resulting glucosidic product, double displacement-like catalytic mechanism) [Goedl 2010]; sucrose + phosphate = D-fructose + alpha-D-glucose 1-phosphate (reaction mechanism of transglucosylation, overview. Formation of 2-O- and 4-O-glycosidic isomers of alpha-D-glucopyranosyl glucose suggests that catalytic glucosyl transfer by the phosphorylase involves two different binding modes for the D-glucose acceptor) [Luley-Goedl 2010]; sucrose + phosphate = D-fructose + alpha-D-glucose 1-phosphate (catalytic mechanism of sucrose phosphorylase utilized for phosphorolysis of sucrose, hydrolysis, and transfer to acceptors. The requirement for base catalytic facilitation by Glu237 during deglucosylation of the enzyme will depend on the acceptor used, overview) [Wiesbauer 2010]
Natural substrates and products in Leuconostoc mesenteroides: sucrose + phosphate -> alpha-D-glucose 1-phosphate + D-fructose (highly specific for alpha-D-glycosyl configuration) [Doudoroff 1961]; sucrose + phosphate -> alpha-D-glucose 1-phosphate + D-fructose [Koga 1991, Kitao 1992a, Kitao 1992b, Kitao 1993, Kitao 1994, Tonouchi 1998, Kitao 2000]; sucrose + phosphate -> alpha-D-glucose 1-phosphate + D-fructose (ping-pong mechanism) [Kawasaki 1996]; sucrose + phosphate <=> D-fructose + alpha-D-glucose 1-phosphate [Mueller 2007a, Goedl 2007, Schwarz 2007, Mueller 2007b, Goedl 2010, Goedl 2009, Wildberger 2011, Wiesbauer 2010, Renirie 2010, Morimoto 2015]; sucrose + phosphate -> D-fructose + alpha-D-glucose 1-phosphate [Lee 2008, Goedl 2008, Wildberger 2012, Luley-Goedl 2010]; sucrose + phosphate -> D-fructose + D-glucose 1-phosphate [Abada 2008]; alpha-D-glucose 1-fluoride + phosphate <=> fluoride + alpha-D-glucose 1-phosphate [Goedl 2009]
Substrates and products in Leuconostoc mesenteroides: alpha-D-glucose 1-phosphate + D-xylulose <=> alpha-D-glucopyranosyl-D-xylulofuranoside + phosphate [Doudoroff 1961, Kawasaki 1996]; alpha-D-glucose 1-phosphate + H2O => alpha-D-glucose + phosphate [Doudoroff 1961]; alpha-D-glucose-1-phosphate + L-sorbose <=> alpha-D-glucosyl-alpha-L-sorbose + phosphate [Doudoroff 1961, Kitao 1992a, Kawasaki 1996]; glucose-1-phosphate + arsenate => glucose-1-arsenate + phosphate (product: glucose-1-arsenate is further hydrolyzed to form glucose and arsenate) [Doudoroff 1961]; glycosyl-glucose + arsenate -> glucose-1-arsenate + glucose (product: glucose-1-arsenate is further hydrolyzed to form glucose and arsenate) [Doudoroff 1961]; sucrose and alpha-glucose-1-phosphate are hydrolyzed in absence of phosphate and arsenate at very low rate [Doudoroff 1961]; sucrose + phosphate <=> alpha-D-glucose 1-phosphate + D-fructose (highly specific for alpha-D-glycosyl configuration) [Doudoroff 1961]; sucrose + phosphate <=> alpha-D-glucose 1-phosphate + D-fructose [Koga 1991, Kitao 1992a, Kitao 1992b, Kitao 1993, Kitao 1994, Tonouchi 1998, Kitao 2000]; alpha-D-glucose 1-phosphate + L-arabinose <=> ? [Kitao 1992a, Kawasaki 1996]; alpha-D-glucose-1-phosphate + arabitol <=> ? (D- and L-arabitol) [Kitao 1992a]; alpha-D-glucose-1-phosphate + xylitol <=> 4-O-alpha-D-glucopyranosyl-xylitol + phosphate [Kitao 1992a]; broad acceptor specificity, best acceptors are 5-carbon sugar alcohols, various sugars tested for acceptor efficiency [Kitao 1992a]; sucrose + (+)-catechin -> D-fructose + (+)-catechin 3'-O-alpha-D-glucopyranoside [Kitao 1993]; sucrose + (-)-epicatechin -> ? [Kitao 1993]; sucrose + (-)-epicatechin gallate -> ? [Kitao 1993]; sucrose + (-)-epigallocatechin -> ? [Kitao 1993]; sucrose + (-)-epigallocatechin gallate -> ? [Kitao 1993]; sucrose + kojic acid -> kojic acid 5-O-alpha-D-glucopyranoside + kojic acid 7-O-alpha-D-glucopyranoside [Kitao 1994]; sucrose + phosphate <=> alpha-D-glucose 1-phosphate + D-fructose (ping-pong mechanism) [Kawasaki 1996]; sucrose + 2-ethyl-4-hydroxy-5-methyl-3(2H)-furanone -> 2-ethyl-5-methyl-3(2H)-furanone-4-O-alpha-D-glucopyranoside [Kitao 2000]; sucrose + 4-hydroxy-2,5-dimethyl-3(2H)-furanone -> 2,5-dimethyl-3(2H)-furanone-4-O-alpha-D-glucopyranoside [Kitao 2000]; sucrose + 5-ethyl-4-hydroxy-2-methyl-3(2H)-furanone -> 5-ethyl-2-methyl-3(2H)-furanone-4-O-alpha-D-glucopyranoside [Kitao 2000]; sucrose + acarbose -> ? (transglucosylation) [Lee 2006]; sucrose + cellobiose -> ? (transglucosylation) [Lee 2006]
Substrates and products in Leuconostoc mesenteroides: sucrose + D-arabinose -> ? (transglucosylation) [Lee 2006]; sucrose + D-fructose -> ? (transglucosylation) [Lee 2006]; sucrose + D-glucose -> ? (transglucosylation) [Lee 2006]; sucrose + erythritol -> ? (transglucosylation) [Lee 2006]; sucrose + galactose -> ? (transglucosylation) [Lee 2006]; sucrose + isomaltotriose -> ? (transglucosylation) [Lee 2006]; sucrose + lactose -> ? (transglucosylation) [Lee 2006]; sucrose + maltose -> ? (transglucosylation) [Lee 2006]; sucrose + maltotriose -> ? (transglucosylation) [Lee 2006]; sucrose + palatinose -> ? (transglucosylation) [Lee 2006]; sucrose + rhamnose -> ? (transglucosylation) [Lee 2006]; sucrose + salicin -> ? (transglucosylation) [Lee 2006]; sucrose + sorbitol -> ? (transglucosylation) [Lee 2006]; sucrose + xylitol -> ? (transglucosylation) [Lee 2006]; sucrose + xylose -> ? (transglucosylation) [Lee 2006]; sucrose + phosphate -> D-fructose + alpha-D-glucose 1-phosphate [Schwarz 2006, Goedl 2007, Sugimoto 2007, Bolivar 2017]; alpha-D-glucose 1-phosphate + arsenate -> ? [Mueller 2007a, Schwarz 2007, Mueller 2007b]; glucosyl donor and acceptor specificities, in absence of acceptor, the enzyme performs hydrolysis of alpha-D-glucose 1-phosphate [Mueller 2007a]; alpha-D-glucose 1-phosphate + D-arabitol -> ? (transglucosylation) [Goedl 2007]; alpha-D-glucose 1-phosphate + D-arabitol -> phosphate + alpha-D-glucosyl-D-arabitol (soluble recombinant enzyme) [Goedl 2007]; alpha-D-glucose 1-phosphate + L-arabitol -> phosphate + alpha-D-glucosyl-L-arabitol (soluble recombinant enzyme) [Goedl 2007]; alpha-L-glucose 1-phosphate + D-arabitol -> ? (transglucosylation) [Goedl 2007]; 1-O-azido-alpha-D-glucose + phosphate -> ? [Schwarz 2007]; alpha-D-glucose 1-acetic acid ester + phosphate -> 2-O-acetyl D-glucose + ? (alpha-D-glucose 1-acetic acid ester is converted primarily into the alpha- and beta-anomers of 2-O-acetyl D-glucose) [Schwarz 2007]; regio- and stereoselective formation of alpha-glucose 1-acetic acid ester by mutant E237Q, NMR product determination, overview [Schwarz 2007]; sucrose + phosphate <=> D-fructose + alpha-D-glucose 1-phosphate (enzyme deglucosylation to an anionic nucleophile takes place with Glu237 protonated or unprotonated. Enzymatically formed alpha-glucose 1-esters decompose spontaneously via acyl group migration and hydrolysis) [Schwarz 2007]; sucrose + CMP -> D-fructose + CMP 1-glucoside [Lee 2008]; sucrose + phosphate -> D-fructose + alpha-D-glucose 1-phosphate (differential binding of fructose and phosphate as leaving group/nucleophile of the reaction, structure, Asp295-transition state stabilization through hydrogen bonding, overview) [Goedl 2008]
Substrates and products in Leuconostoc mesenteroides: sucrose + phosphate <=> D-fructose + alpha-D-glucose 1-phosphate (catalytic mechanisms of wild-type and mutant enzymes, overview) [Mueller 2007b]; sucrose + benzoic acid -> 1-O-benzoyl-alpha-D-glucopyranoside + 2-O-benzoyl-alpha-D-glucopyranoside + 2-O-benzoyl-beta-D-glucopyranoside + D-fructose (product: formation of three main products determined by NMR, the enzyme forms 1-O-benzoyl-alpha-D-glucopyranoside by transglucosylation, which is then converted to 2-O-benzoyl-alpha-D-glucopyranoside and 2-O-benzoyl-beta-D-glucopyranoside by intramolecular acyl migration activity) [Sugimoto 2007]; alpha-D-glucose 1-fluoride + phosphate <=> fluoride + alpha-D-glucose 1-phosphate (as efficient as substrate as sucrose) [Goedl 2010]; alpha-D-glucose 1-phosphate + phosphate <=> ? (5.4fold lower activity compared to sucrose) [Goedl 2010]; sucrose phosphorylase catalyzes three types of overall reaction: glucosyl transfer to and from phosphate, hydrolysis, and transglucosylation. Arsenate can replace phosphate as glucosyl acceptor substrate, other glucosyl acceptors are caffeic acid, benzoic acid, acetic acid, and formic acid. Sucrose, glucose 1-phosphate, and alpha-glucopyranosyl fl uoride are highly reactive donor substrates for the enzyme, broad range of acceptor substrates. Nitrophenyl-alpha-D-glucopyranose is a poor substrate [Goedl 2010]; sucrose + arsenate => D-fructose + alpha-D-glucose 1-arsenate (product: because alpha-glucopyranosyl arsenate decomposes hydrolytically in a non-enzymatic reaction, the overall arsenolysis of sucrose is essentially irreversible) [Goedl 2010]; sucrose + glycerol -> D-fructose + 2-O-(alpha-D-glucopyranosyl)-sn-glycerol (low activity, regioselective glucosylation of glycerol, the product 2-O-(alpha-D-glucopyranosyl)-sn-glycerol itself is a very poor substrate for the enzyme) [Goedl 2010]; the enzyme shows high substrate specificity towards glucosyl donors accepting only sucrose, glucose 1-phosphate, and glucose 1-fluoride, but a broad substrate specificity towards glycosyl acceptors, overview. No activity with melibiose, melezitose, and raffinose [Abada 2008]; alpha-D-glucose 1-fluoride + phosphate <=> fluoride + alpha-D-glucose 1-phosphate (mechanisms for wild-type sucrose phosphorylase and doubly mutated variants, overview) [Goedl 2009]; alpha-D-glucose 1-phosphate + arsenate -> alpha-D-glucose 1-arsenate + phosphate [Goedl 2009]; alpha-retaining glucosyl transfer through front-side bimolecular nucleophilic substitution [Goedl 2009]
Substrates and products in Leuconostoc mesenteroides: sucrose + phosphate -> D-fructose + alpha-D-glucose 1-phosphate (the transferred glucosyl moiety of sucrose is accomodated at the catalytic subsite of the phosphorylase through a network of charged hydrogen bonds, conserved residues Asp49 and Arg395 are pointing towards the equatorial hydroxyl at C4 which is essential for catalytic efficiency, overview) [Wildberger 2012]; glucobioses, maltose, i.e. 4-O-alpha-D-glucopyranosyl glucose, and kojibiose, i.e. 2-O-alpha-D-glucopyranosyl glucose, are formed in large amounts by glucosyl transfer to glucose, exceeding in almost all cases the amount of the desired transfer product from 1,2-propandiol compounds, process optimization, overview. Formation of 2-O- and 4-O-glycosidic isomers of alpha-D-glucopyranosyl glucose suggests that catalytic glucosyl transfer by the phosphorylase involves two different binding modes for the D-glucose acceptor, structure-activity relationships, overview [Luley-Goedl 2010]; sucrose + 1,2-propanediol -> D-fructose + 2-O-(alpha-D-glucopyranosyl)-1,2-propanediol (regioselective glucosylation) [Luley-Goedl 2010]; sucrose + 3-(3-methoxyphenoxy)-1,2-propanediol -> D-fructose + 3-(3-methoxyphenoxy)-2-O-(alpha-D-glucopyranosyl)-1,2-propanediol (regioselective glucosylation) [Luley-Goedl 2010]; sucrose + 3-allyloxy-1,2-propanediol -> D-fructose + 3-allyloxy-2-O-(alpha-D-glucopyranosyl)-1,2-propanediol (regioselective glucosylation) [Luley-Goedl 2010]; sucrose + 3-ethoxy-1,2-propanediol -> D-fructose + 3-ethoxy-2-O-(alpha-D-glucopyranosyl)-1,2-propanediol (regioselective glucosylation; product: product distribution resulting from conversion of sucrose in the presence of 3-ethoxy-1,2-propanediol, overview) [Luley-Goedl 2010]; sucrose + 3-methoxy-1,2-propanediol -> D-fructose + 3-methoxy-2-O-(alpha-D-glucopyranosyl)-1,2-propanediol (regioselective glucosylation) [Luley-Goedl 2010]; sucrose + 3-tert-butoxy-1,2-propanediol -> D-fructose + 3-tert-butoxy-2-O-(alpha-D-glucopyranosyl)-1,2-propanediol (regioselective glucosylation) [Luley-Goedl 2010, Renirie 2010]; sucrose + phosphate -> D-fructose + alpha-D-glucose 1-phosphate (regioselective glucosylation) [Luley-Goedl 2010]; alpha-D-glucopyranosyl fluoride + phosphate -> fluoride + alpha-D-glucose 1-phosphate [Wildberger 2011]; D-fructose + alpha-D-glucose 1-phosphate <=> sucrose + phosphate [Wildberger 2011]; both wild-type and mutated enzyme employ 4-nitrophenyl-alpha-D-glucopyranoside as a slow artificial substrate for phosphorolysis and hydrolysis [Wiesbauer 2010]
Substrates and products in Leuconostoc mesenteroides: sucrose + 2,6-difluorophenol <=> D-fructose + 2,6-difluorophenyl alpha-D-glucoside (with the wild-type enzyme, hydrolysis of the sugar 1-phosphate prevails about 10fold over glucosyl transfer to the 2,6-difluorophenol acceptor. Glucosylation of 2,6-difluorophenol is also catalyzed by enzyme mutant E237Q) [Wiesbauer 2010]; alpha-D-glucose 1-phosphate + (R,S)-1,2-butandiol -> phosphate + 2-O-(alpha-D-glucopyranosyl)-1,2-butandiol (regioselective glucosylation) [Renirie 2010]; alpha-D-glucose 1-phosphate + glycerol -> phosphate + 2-O-alpha-D-glucopyranosyl-sn-glycerol (The glucoside yield is higher when sucrose is used as a donor rather than alpha-D-glucose 1-phosphate, due to the fact that the released phosphate is a stronger inhibitor of the enzyme in case of alpha-D-glucose 1-phosphate than the released fructose in case of sucrose) [Renirie 2010]; regio- and stereoselective glucosylation of diols by sucrose phosphorylase using sucrose or glucose 1-phosphate as glucosyl donor, stereochemistry of products from glucosyl transfer and phosphorolysis an hydrolysis reactions, NMR analysis, overview. Mono-alcohols are not accepted as substrates but several 1,2-diols are readily glucosylated, proving that the vicinal diol unit is crucial for activity. The smallest substrate that is accepted for glucosylation appears to be ethylene glycol, it is converted to the monoglucoside by 69%. No activity with (R,S)-3-amino-1,2-propanediol (R,S)-3-chloro-1,2-propanediol, (R,S)-1-thioglycerol, and (R,S)-glyceraldehyde [Renirie 2010]; sucrose + (R)-1,2-propanediol -> D-fructose + 2-O-(alpha-D-glucopyranosyl)-1,2-propanediol (regioselective glucosylation) [Renirie 2010]; sucrose + (R,S)-1,2-butandiol -> D-fructose + 2-O-(alpha-D-glucopyranosyl)-1,2-butandiol (regioselective glucosylation, sucrose is the preferred glucosyl donor with 1,2-butandiol compared to alpha-D-glucose 1-phosphate) [Renirie 2010]; sucrose + (R,S)-1,2-propanediol -> D-fructose + 2-O-(alpha-D-glucopyranosyl)-1,2-propanediol (regioselective glucosylation) [Renirie 2010]; sucrose + (R,S)-3-methoxy-1,2-propanediol -> D-fructose + 3-methoxy-2-O-(alpha-D-glucopyranosyl)-1,2-propanediol (regioselective glucosylation) [Renirie 2010]; sucrose + (S)-1,2-propanediol -> D-fructose + 2-O-(alpha-D-glucopyranosyl)-1,2-propanediol (regioselective glucosylation) [Renirie 2010]; sucrose + ethylene glycol -> D-fructose + 2-O-alpha-D-glucopyranosyl-ethylene glycol [Renirie 2010]
Substrates and products in Leuconostoc mesenteroides: sucrose + glycerol -> D-fructose + 2-O-alpha-D-glucopyranosyl-sn-glycerol (regio- and stereoselective glucosylation. The glucoside yield is higher when sucrose is used as a donor rather than alpha-D-glucose 1-phosphate, due to the fact that the released phosphate is a stronger inhibitor of the enzyme in case of alpha-D-glucose 1-phosphate than the released fructose in case of sucrose) [Renirie 2010]; D-allulose + alpha-D-glucose-1-phosphate <=> alpha-D-glucopyranosyl-(1->2)-beta-D-allulofuranoside + phosphate (D-allulose is the best acceptor substrate; product: product analysis by NMR) [Morimoto 2015]; D-fructose + alpha-D-glucose-1-phosphate <=> alpha-D-glucopyranosyl-(1->2)-beta-D-fructofuranoside + phosphate (product: product analysis by NMR) [Morimoto 2015]; D-sorbose + alpha-D-glucose-1-phosphate <=> alpha-D-glucopyranosyl-(1->2)-beta-D-sorbose + phosphate (product: product analysis by NMR) [Morimoto 2015]; D-tagatose + alpha-D-glucose-1-phosphate <=> alpha-D-glucopyranosyl-(1->2)-beta-D-tagatose + phosphate (product: product analysis by NMR) [Morimoto 2015]; L-allulose + alpha-D-glucose-1-phosphate <=> alpha-D-glucopyranosyl-(1->2)-beta-L-allulofuranoside + phosphate (product: product analysis by NMR) [Morimoto 2015]; L-fructose + alpha-D-glucose-1-phosphate <=> alpha-D-glucopyranosyl-(1->2)-beta-L-fructofuranoside + phosphate (product: product analysis by NMR) [Morimoto 2015]; L-sorbose + alpha-D-glucose-1-phosphate <=> alpha-D-glucopyranosyl-(1->2)-beta-L-sorbose + phosphate (product: product analysis by NMR) [Morimoto 2015]; L-tagatose + alpha-D-glucose-1-phosphate <=> alpha-D-glucopyranosyl-(1->2)-beta-L-tagatose + phosphate (product: product analysis by NMR) [Morimoto 2015]; sucrose phosphorylase from Leuconostoc mesenteroides exhibits activity towards eight ketohexoses, which behave as D-glucosyl acceptors, and alpha-D-glucose-1-phosphate as donor. All eight ketohexoses are subsequently transformed into the corresponding D-glucosyl-ketohexoses, substrate specificity, overview. D-Glucosyl-D-alluloside is also successfully produced from sucrose using SPase and D-tagatose 3-epimerase [Morimoto 2015]; no transglycosylation activity with sucrose and ascorbic acid [Renesteen 2020]; sucrose + benzoic acid -> D-fructose + ? [Renesteen 2020]; sucrose + kojic acid -> D-fructose + ? (low transglycosylation activity) [Renesteen 2020]; sucrose + glycerol -> D-fructose + 2-O-(alpha-D-glucopyranosyl)-sn-glycerol [Bolivar 2017]
Cofactors in Leuconostoc mesenteroides: enzyme activity is not dependent on cofactors or cosubstrates [Goedl 2010]
Inhibitors (-) in Leuconostoc mesenteroides: D-glucose (strong inhibition) [Doudoroff 1961]; 4-O-alpha-D-Glucopyranosyl-xylitol [Kitao 1992a]; xylitol [Kitao 1992a]; sucrose (above 30%) [Kitao 1993]; D-fructose [Renirie 2010]; phosphate [Renirie 2010]
KM in Leuconostoc mesenteroides: 12 mM for D-fructose [Kawasaki 1996]; 16 mM for alpha-D-glucose 1-phosphate [Kawasaki 1996]; 6.3 mM for sucrose [Lee 2006]; 3.1 mM for sucrose (30°C, pH 6.0, wild-type enzyme) [Schwarz 2006]; 4.4 mM for phosphate (30°C, pH 6.0, wild-type enzyme) [Schwarz 2006]; 8.6 mM for phosphate (30°C, pH 6.0, mutant enzyme D196A) [Schwarz 2006]; kinetics [Goedl 2007]; 5.7 mM for sucrose (pH 7.0, 30°C, recombinant enzyme) [Goedl 2007]; 9.5 mM for phosphate (pH 7.0, 30°C, recombinant enzyme) [Goedl 2007]; steady-state kinetics of wild-type and mutant E237Q enzymes [Schwarz 2007]; 3 mM for sucrose (pH 6.7, 37°C, His4-tagged enzyme) [Lee 2008]; kinetics of recombinant wild-type and mutant enzymes, overview [Mueller 2007b]; steady-state kinetic analysis, ping-pong kinetics [Goedl 2009]; free energy profiles for reactions of wild-type and mutated enzymes, and steady-state kinetic analysis, overview [Wildberger 2011]; 4.7 mM for alpha-D-glucose 1-phosphate (pH 7.0, 30°C, sucrose synthesis by glycosylation from alpha-D-glucose 1-phosphate, recombinant wild-type enzyme) [Wildberger 2011]; 6 mM for sucrose (pH 7.0, 30°C, deglycosylation by phosphate, recombinant wild-type enzyme) [Wildberger 2011]; 9.8 mM for sucrose (pH 7.0, 30°C, sucrose phosphorolysis, recombinant wild-type enzyme) [Wildberger 2011]; 13 mM for sucrose (pH 7.0, 30°C, deglycosylation by D-fructose, recombinant wild-type enzyme) [Wildberger 2011]; 22 mM for alpha-D-glucopyranosyl fluoride (pH 7.0, 30°C, phosphorolysis, recombinant wild-type enzyme) [Wildberger 2011]; kinetic mechanism for transglucosylation to external acceptors catalyzed by sucrose phosphorylase under conditions in which the natural acceptor substrate phosphate is absent, overview [Wiesbauer 2010]
kcat in Leuconostoc mesenteroides: 1.59 s-1 for sucrose [Lee 2006]; 0.00026 s-1 for sucrose (30°C, pH 6.0, mutant enzyme D196A) [Schwarz 2006]; 105 s-1 for sucrose (30°C, pH 6.0, wild-type enzyme) [Schwarz 2006]; kinetics of recombinant wild-type and mutant enzymes, overview [Mueller 2007a]; 0.0014 s-1 for D-fructose (pH 7.0, 30°C, synthesis, mutant D295E) [Mueller 2007a]; 0.0065 s-1 for arsenate (pH 7.0, 30°C, arsenolysis, mutant D295E) [Mueller 2007a]; 0.0124 s-1 for alpha-D-glucose 1-phosphate (pH 7.0, 30°C, synthesis, mutant D295E) [Mueller 2007a]; 0.0136 s-1 for phosphate (pH 7.0, 30°C, phosphorolysis, mutant D295E) [Mueller 2007a]; 0.0159 s-1 for alpha-D-glucose 1-phosphate (pH 7.0, 30°C, synthesis, mutant D295N) [Mueller 2007a]; 0.02 s-1 for sucrose (pH 7.0, 30°C, phosphorolysis, mutant D295N) [Mueller 2007a]; 0.0206 s-1 for D-fructose (pH 7.0, 30°C, synthesis, mutant D295N) [Mueller 2007a]; 0.024 s-1 for phosphate (pH 7.0, 30°C, phosphorolysis, mutant D295N) [Mueller 2007a]; 0.0252 s-1 for arsenate (pH 7.0, 30°C, arsenolysis, mutant D295N) [Mueller 2007a]; 1.4 s-1 for D-fructose (30°C, pH 7.0, mutant enzyme D295E) [Mueller 2007a]; 1.59 s-1 for alpha-D-glucose 1-phosphate (30°C, pH 7.0, mutant enzyme D295N) [Mueller 2007a]; 1.99 s-1 for sucrose (30°C, pH 7.0, mutant enzyme D295N) [Mueller 2007a]; 2.06 s-1 for D-fructose (30°C, pH 7.0, mutant enzyme D295N) [Mueller 2007a]; 2.38 s-1 for phosphate (30°C, pH 7.0, mutant enzyme D295N) [Mueller 2007a]; 12.4 s-1 for alpha-D-glucose 1-phosphate (30°C, pH 7.0, mutant enzyme D295E) [Mueller 2007a]; 13.6 s-1 for phosphate (30°C, pH 7.0, mutant enzyme D295E) [Mueller 2007a]; 72 s-1 for D-fructose (30°C, pH 7.0, wild-type enzyme) [Mueller 2007a]; 72 s-1 for D-fructose (pH 7.0, 30°C, synthesis, wild-type enzyme) [Mueller 2007a, Schwarz 2007, Mueller 2007b]; 91 s-1 for alpha-D-glucose 1-phosphate (30°C, pH 7.0, wild-type enzyme) [Mueller 2007a]; 91 s-1 for alpha-D-glucose 1-phosphate (pH 7.0, 30°C, synthesis, wild-type enzyme) [Mueller 2007a, Schwarz 2007, Mueller 2007b]; 165 s-1 for sucrose (30°C, pH 7.0, wild-type enzyme) [Mueller 2007a]; 165 s-1 for sucrose (pH 7.0, 30°C, phosphorolysis, wild-type enzyme) [Mueller 2007a, Schwarz 2007]; 170 s-1 for arsenate (pH 7.0, 30°C, arsenolysis, wild-type enzyme) [Mueller 2007a, Mueller 2007b]; 195 s-1 for phosphate (30°C, pH 7.0, wild-type enzyme) [Mueller 2007a]; 195 s-1 for phosphate (pH 7.0, 30°C, phosphorolysis, wild-type enzyme) [Mueller 2007a, Schwarz 2007]; 261 s-1 for alpha-D-glucose 1-phosphate (pH 7.0, 30°C, arsenolysis, wild-type enzyme) [Mueller 2007a]
kcat in Leuconostoc mesenteroides: 96 s-1 for alpha-D-glucose 1-phosphate (pH 7.0, 30°C, synthesis, recombinant enzyme) [Goedl 2007]; 165 s-1 for sucrose (pH 7.0, 30°C, phosphorolysis, recombinant enzyme) [Goedl 2007]; 0.00063 s-1 for alpha-D-glucose 1-phosphate (pH 7.0, 30°C, synthesis, mutant E237Q) [Schwarz 2007]; 0.0016 s-1 for sucrose (pH 7.0, 30°C, phosphorolysis, mutant E237Q) [Schwarz 2007]; 170 s-1 for sucrose (pH 7.0, 30°C, phosphorolysis, wild-type enzyme) [Mueller 2007b]; 200 s-1 for phosphate (pH 7.0, 30°C, phosphorolysis, wild-type enzyme) [Mueller 2007b]; 260 s-1 for alpha-D-glucose 1-phosphate (pH 7.0, 30°C, arsenolysis, wild-type enzyme) [Mueller 2007b]; 0.0001 s-1 for alpha-D-glucose 1-phosphate (arsenolysis of alpha-D-glucose 1-phosphate, mutant D196N/E237Q) [Goedl 2009]; 170 s-1 for alpha-D-glucose 1-phosphate (arsenolysis of alpha-D-glucose 1-phosphate, wild-type enzyme) [Goedl 2009]; 39 s-1 for alpha-D-glucose 1-phosphate (pH 7.0, 30°C, sucrose synthesis by glycosylation from alpha-D-glucose 1-phosphate, recombinant wild-type enzyme) [Wildberger 2011]; 47 s-1 for sucrose (pH 7.0, 30°C, deglycosylation by D-fructose, recombinant wild-type enzyme) [Wildberger 2011]; 117 s-1 for sucrose (pH 7.0, 30°C, sucrose phosphorolysis, recombinant wild-type enzyme) [Wildberger 2011]; 121 s-1 for alpha-D-glucopyranosyl fluoride (pH 7.0, 30°C, phosphorolysis, recombinant wild-type enzyme) [Wildberger 2011]; 145 s-1 for sucrose (pH 7.0, 30°C, deglycosylation by phosphate, recombinant wild-type enzyme) [Wildberger 2011]
kcat/KM in Leuconostoc mesenteroides: 3.7 mM-1 s-1 for sucrose (pH 7.0, 30°C, deglycosylation by D-fructose, recombinant wild-type enzyme) [Wildberger 2011]; 5.5 mM-1 s-1 for alpha-D-glucopyranosyl fluoride (pH 7.0, 30°C, phosphorolysis, recombinant wild-type enzyme) [Wildberger 2011]; 8.3 mM-1 s-1 for alpha-D-glucose 1-phosphate (pH 7.0, 30°C, sucrose synthesis by glycosylation from alpha-D-glucose 1-phosphate, recombinant wild-type enzyme) [Wildberger 2011]; 12 mM-1 s-1 for sucrose (pH 7.0, 30°C, sucrose phosphorolysis, recombinant wild-type enzyme) [Wildberger 2011]; 24 mM-1 s-1 for sucrose (pH 7.0, 30°C, deglycosylation by phosphate, recombinant wild-type enzyme) [Wildberger 2011]
Specific activity in Leuconostoc mesenteroides: 173.8 µmol/min/mg (purified enzyme) [Koga 1991]; 37.4 µmol/min/mg (purified enzyme from AKU 1102) [Kawasaki 1996]; 0.12 µmol/min/mg (transformed Acetobacter G7) [Tonouchi 1998]; 1.49 µmol/min/mg [Lee 2006]; 190 µmol/min/mg [Goedl 2007]; 190 µmol/min/mg (purified recombinant tagged enzyme) [Goedl 2007]; 0.0017 µmol/min/mg (recombinant mutant E237Q) [Schwarz 2007]; 285 µmol/min/mg (purified recombinant His4-tagged enzyme) [Lee 2008]; glucose transfer ration at different pH [Sugimoto 2007]; 2 µmol/min/mg (purified enzyme, substrate sucrose) [Abada 2008]
Function in Leuconostoc mesenteroides: physiological function (sucrose phosphorylase is likely to serve a catabolic function in vivo, fueling the energy metabolism of the cell with Glc1P and D-fructose produced from sucrose) [Goedl 2010]; physiological function (sucrose phosphorylase is a bacterial alpha-transglucosidase that catalyses glucosyl transfer from sucrose to phosphate, releasing D-fructose and alpha-glucose 1-phosphate as product of the first enzyme glycosylation step and second enzyme deglycosylation step of the enzymatic reaction, respectively) [Wildberger 2012]; evolution (the enzyme is a transglucosidase belonging to glycosylhydrolase family GH 13) [Wildberger 2011]; malfunction (in a series of mono- and disubstituted phenols differing in hydroxyl pKa between 7.02 and 8.71, the transferase activity of E237Q is dependent on steric rather than electronic properties of the acceptor used. The mutant does not display hydrolase activity under transglucosylation conditions and therefore provides 7fold enhancement of transfer yield. Structure-activity relationship analysis for glucosyl transfer to phenolic acceptors by E237Q, overview) [Wiesbauer 2010]; adsorption and enzyme activity of sucrose phosphorylase on lipid Langmuir and Langmuir-Blodgett films with negligible effects on its secondary structure, but providing a favorable environment for preserving the enzyme catalytic activity, attributed to the interaction of the polypeptide structure with the hydrophobic tails of phospholipid dimyristoylphosphatidic acid, thereby facilitating the access of the analyte to the catalytic site of the enzyme, which is ideal for catalyzing the conversion of sucrose to other products, overview [Rocha 2014]; alpha-D-glucopyranosyl-(1->2)-beta-D-allulofuranoside exhibits an inhibitory activity towards an invertase from yeast with a Km value of 50 mM, where it behaves as a competitive inhibitor with a Ki value of 9.2 mM [Morimoto 2015]
Source tissue in Leuconostoc mesenteroides: constitutive enzyme [Abada 2008]; commercial preparation [Rocha 2014]

References:
[Doudoroff 1961] Doudoroff, M. Disaccharide phosphorylases (1961), The Enzymes, 2nd. Ed. (Boyer, P. D. , Lardy, H. , Myrbaeck, K. , eds. ), 5, 229-236.
[Koga 1991] Koga, T.; Nakamura, K.; Shirokane, Y.; Mizusawa, K.; Kitao, S.; Kikuchi, M. Purification and some properties of sucrose phosphorylase from Leuconostoc mesenteroides (1991), Agric. Biol. Chem., 55, 1805-1810.
[Kitao 1992a] Kitao, S.; Sekine, H. Transglucosylation catalyzed by sucrose phosphorylase from Leuconostoc mesenteroides and production of glycosyl-xylitol (1992), Biosci. Biotechnol. Biochem., 56, 2011-2014.
[Kitao 1992b] Kitao, S.; Nakano, E. Cloning of the sucrose phosphorylase gene from Leuconostoc mesenteroides and its overexpression using a 'sleeper' bacteriophage vector (1992), J. Ferment. Bioeng., 73, 179-184.
[Kitao 1993] Kitao, S.; Ariga, T.; Matsudo, T.; Sekine, H. The syntheses of catechin-glucosides by transglycosylation with Leuconostoc mesenteroides sucrose phosphorylase (1993), Biosci. Biotechnol. Biochem., 57, 2010-2015.
[Kitao 1994] Kitao, S.; Sekine, H. Syntheses of two kojic acid glucosides with sucrose phosphorylase from Leuconostoc mesenteroides (1994), Biosci. Biotechnol. Biochem., 58, 419-420.
[Kawasaki 1996] Kawasaki, H.; Nakamura, N.; Ohmori, M.; Amari, K.; Sakai, T. Screening for bacteria producing sucrose phosphorylase and characterization of the enzymes (1996), Biosci. Biotechnol. Biochem., 60, 319-321.
[Tonouchi 1998] Tonouchi, N.; Horinouchi, S.; Tsuchida, T.; Yoshinaga, F. Increased cellulose production from sucrose by Acetobacter after introducing the sucrose phosphorylase gene (1998), Biosci. Biotechnol. Biochem., 62, 1778-1780.
[Kitao 2000] Kitao, S.; Matsudo, T.; Sasaki, T.; Koga, T.; Kawamura, M. Enzymatic synthesis of stable, odorless, and powdered furanone glucosides by sucrose phosphorylase (2000), Biosci. Biotechnol. Biochem., 64, 134-141.
[Lee 2006] Lee, J.; Yoon, S.; Nam, S.; Moon, Y.; Moon, Y.; Kim, D. Molecular cloning of a gene encoding the sucrose phosphorylase from Leuconostoc mesenteroides B-1149 and the expression in Escherichia coli (2006), Enzyme Microb. Technol., 39, 612-620.
[Schwarz 2006] Schwarz, A.; Nidetzky, B. Asp-196-->Ala mutant of Leuconostoc mesenteroides sucrose phosphorylase exhibits altered stereochemical course and kinetic mechanism of glucosyl transfer to and from phosphate (2006), FEBS Lett., 580, 3905-3910.
[Mueller 2007a] Mueller, M.; Nidetzky, B. The role of Asp-295 in the catalytic mechanism of Leuconostoc mesenteroides sucrose phosphorylase probed with site-directed mutagenesis (2007), FEBS Lett., 581, 1403-1408.
[Goedl 2007] Goedl, C.; Schwarz, A.; Minani, A.; Nidetzky, B. Recombinant sucrose phosphorylase from Leuconostoc mesenteroides: characterization, kinetic studies of transglucosylation, and application of immobilised enzyme for production of alpha-D-glucose 1-phosphate (2007), J. Biotechnol., 129, 77-86.
[Schwarz 2007] Schwarz, A.; Brecker, L.; Nidetzky, B. Acid-base catalysis in Leuconostoc mesenteroides sucrose phosphorylase probed by site-directed mutagenesis and detailed kinetic comparison of wild-type and Glu237-Gln mutant enzymes (2007), Biochem. J., 403, 441-449.
[Lee 2008] Lee, J.H.; Moon, Y.H.; Kim, N.; Kim, Y.M.; Kang, H.K.; Jung, J.Y.; Abada, E.; Kang, S.S.; Kim, D. Cloning and expression of the sucrose phosphorylase gene from Leuconostoc mesenteroides in Escherichia coli (2008), Biotechnol. Lett., 30, 749-754.
[Goedl 2008] Goedl, C.; Schwarz, A.; Mueller, M.; Brecker, L.; Nidetzky, B. Mechanistic differences among retaining disaccharide phosphorylases: insights from kinetic analysis of active site mutants of sucrose phosphorylase and alpha,alpha-trehalose phosphorylase (2008), Carbohydr. Res., 343, 2032-2040.
[Mueller 2007b] Mueller, M.; Nidetzky, B. Dissecting differential binding of fructose and phosphate as leaving group/nucleophile of glucosyl transfer catalyzed by sucrose phosphorylase (2007), FEBS Lett., 581, 3814-3818.
[Sugimoto 2007] Sugimoto, K.; Nomura, K.; Nishiura, H.; Ohdan, K.; Ohdan, K.; Hayashi, H.; Kuriki, T. Novel transglucosylating reaction of sucrose phosphorylase to carboxylic compounds such as benzoic acid (2007), J. Biosci. Bioeng., 104, 22-29.
[Goedl 2010] Goedl, C.; Sawangwan, T.; Wildberger, P.; Nidetzky, B. Sucrose phosphorylase: A powerful transglucosylation catalyst for synthesis of alpha-D-glucosides as industrial fine chemicals (2010), Biocatal. Biotransform., 28, 10-21.
[Abada 2008] Abada, E.; Osman, M.; Lee, J.; Kim, D. Molecular cloning of the gene 1355SPase encoding a sucrose phosphorylase from the bacterium Leuconostoc mesenteroides B-1355 (2008), Biotechnology, 7, 463-468.
[Goedl 2009] Goedl, C.; Nidetzky, B. Sucrose phosphorylase harbouring a redesigned, glycosyltransferase-like active site exhibits retaining glucosyl transfer in the absence of a covalent intermediate (2009), ChemBioChem, 10, 2333-2337.
[Wildberger 2012] Wildberger, P.; Todea, A.; Nidetzky, B. Probing enzyme substrate interactions at the catalytic subsite of Leuconostoc mesenteroides sucrose phosphorylase with site-directed mutagenesis: The roles of Asp (2012), Biocatal. Biotransform., 30, 326-337.
[Luley-Goedl 2010] Luley-Goedl, C.; Sawangwan, T.; Brecker, L.; Wildberger, P.; Nidetzky, B. Regioselective O-glucosylation by sucrose phosphorylase: a promising route for functional diversification of a range of 1,2-propanediols (2010), Carbohydr. Res., 345, 1736-1740.
[Wildberger 2011] Wildberger, P.; Luley-Goedl, C.; Nidetzky, B. Aromatic interactions at the catalytic subsite of sucrose phosphorylase: their roles in enzymatic glucosyl transfer probed with Phe52->Ala and Phe52->Asn mutants (2011), FEBS Lett., 585, 499-504.
[Wiesbauer 2010] Wiesbauer, J.; Goedl, C.; Schwarz, A.; Brecker, L.; Nidetzky, B. Substitution of the catalytic acid-base Glu237 by Gln suppresses hydrolysis during glucosylation of phenolic acceptors catalyzed by Leuconostoc mesenteroides sucrose phosphorylase (2010), J. Mol. Catal. B, 65, 24-29.
[Renirie 2010] Renirie, R.; Pukin, A.; Van Lagen, B.; Franssen, M. Regio- and stereoselective glucosylation of diols by sucrose phosphorylase using sucrose or glucose 1-phosphate as glucosyl donor (2010), J. Mol. Catal. B, 67, 219-224.
[Rocha 2014] Rocha, J.M.; Caseli, L. Adsorption and enzyme activity of sucrose phosphorylase on lipid Langmuir and Langmuir-Blodgett films (2014), Colloids Surf. B Biointerfaces, 116, 497-501.
[Morimoto 2015] Morimoto, K.; Yoshihara, A.; Furumoto, T.; Takata, G. Production and application of a rare disaccharide using sucrose phosphorylase from Leuconostoc mesenteroides (2015), J. Biosci. Bioeng., 119, 652-656.
[Renesteen 2020] Renesteen, E.; Cahyo, F.; Malik, A. Transglycosylation activity and characterization of recombinant sucrose phosphorylase from Leuconostoc mesenteroides MBFWRS-3(1) expressed in Escherichia coli (2020), Int. J. App. Pharm., 12, 264-267 .
[Bolivar 2017] Bolivar, J.M.; Luley-Goedl, C.; Leitner, E.; Sawangwan, T.; Nidetzky, B. Production of glucosyl glycerol by immobilized sucrose phosphorylase Options for enzyme fixation on a solid support and application in microscale flow format (2017), J. Biotechnol., 257, 131-138 .